Text mining of the figure suggests these Homo sapiens genes: C2, RET, WAS

Caption: The general synthetic route to the racemic vinyl, ethyl, n-propyl, n-butyl, i-butyl, 2-propenyl, allyl, ethynyl, and 1-propynyl mevalonate lactone analogues (1a–e, g, i–k) is shown in . Selective protection of the ketone functional group with ethylene glycol in the presence of BF3-OEt2, followed by LAH reduction provided diol 7 in a high yield. Next, selective protection of diol 7 using TBDPSCl gave mono-protected diol 8 in 86% yield. Then, the cyclic ketal group of 8 was readily cleaved using PPTS to give 9. The other hydroxyl group of 9 was protected as a MOM ether to give bis-protected diol 10 in a quantitative yield. Diol 10 was treated with Grignard reagents in the presence of CeCl3 to generate tertiary alcohols 11a–e, 11g, 11i–k in good yields (77–99%). Selective deprotection of MOM group in 11a–g, 11i–k, followed by an oxidation of the resulting primary alcohol using IBX and NaClO2 provided the corresponding carboxylic acids 13a–e, 13g, 13i–k. Finally, desilylation of the TBDPS group in 13a–e, 13g, 13i–k coincidently led to an intramolecular cyclization to give the desired lactones 1a–e, 1g, 1i–k.
Paper: Mevalonate Analogues as Substrates of Enzymes in the Isoprenoid Biosynthetic Pathway of Streptococcus pneumoniae. Takashi Kudoh, et al. Bioorg Med Chem. ;18(3):1124-1134. PMC2842986, S2
Pathway figure: General synthetic route to the racemic vinyl, ethyl, n-propyl, n-butyl, i-butyl, 2-propenyl, allyl, ethynyl, and 1-propynyl mevalonate lactone analogues (1a–e, g, i–k) is shown in
